DLD1 (SGD:S000002333)
Organism: Saccharomyces cerevisiae S288C
Type: Gene Ontology causal activity model

Annotated activities:
- DLD1 has D-lactate dehydrogenase (cytochrome) activity [PMID 8492799]
- DLD1 acts in lactate catabolic process [PMID 8492799]
- DLD1 has zinc ion binding [PMID 30358795]
Other statements:
- DLD1 (located in mitochondrial inner membrane) [PMID 9525904]
- DLD1 (located in mitochondrion) [PMID 16823961]